T-cells mediated adaptive immune responses
Immunological pathogenesis and treatment progress of adenovirus pneumonia in children. Yaowen Liang, et al. Ital J Pediatr. 2025;51(NA). PMC11715079, F3

T-cells mediated adaptive immune responses. CD4+ T cells trigger the activation of APC by secreting Th1 to initiate CTL and secrete IL-2. Pcbps1 promotes CD4 + T to generate proinflammatory CK. Splicing RUNX1 exon 6 in PCBPS2 regulates IL-2 signal transduction through interaction with mTORC2, facilitating CD4+ T cell activation. Two molecular pathways of CD8+ T cells can induce apoptosis in infected cells: the granule exocytosis pathway and the Fas-FasL pathway. Created by http://www.Biorender.com

Candidate Homo sapiens genes, from OCR of the figure and alias matching: IFNG, APC, PCBP1, CD4, RUNX1, PCBP2
